Hippo pathway in Drosophila (a) and mammals (b)
The Hippo-Yes Association Protein Pathway in Liver Cancer. Lu Jie, et al. Gastroenterol Res Pract. 2013;2013:187070. PMC3748736, F1

The Hippo pathway in Drosophila (a) and mammals (b). In the Drosophila, the upstream regulation factors exist in both surface membrane, such as Ds, Fat, and Crumbs, and submembrane proteins, such as Ex and Mer. The main effectors of Hippo pathway upstream are Hpo, Sav, Wts, and Mats, and the downstream effectors are Yki and Sd. In the mammals, the homologies of Drosophila in surface membrane protein are DCHS1-2, Ft1-4, and Crb1-3. The submembrane regulators are Nf2 and FROMD6. The Hippo pathway core machinery consists of Mst1/2, WW45, Lats1/2, and Mob1 and downstream effectors are YAP, TAZ, and TEADs. When surface membrane proteins are activated, they will activate subsequence effectors, which will then recruit Hippo core effectors to form complex, such as FRMD6-Nf2 and YAP-TAZ (Yki in Drosophila). Activated Hippo kinase complex will phosphorylate and then be inactivated through interaction with 14-3-3 proteins. Nonphosphorylated YAP/TAZ transfer into the nucleus, interact with TEADs (Sd in Drosophila), and then drive target gene expression to promote cell proliferation and suppress apoptosis.

Candidate Drosophila melanogaster genes, from OCR of the figure and alias matching: ds, Mer, sav, wts, mats, yki, sd, CycE, Diap1, On, Taz
Candidate Homo sapiens genes, from OCR of the figure and alias matching: DCHS1, DCHS2, CRB1, CRB3, CRB2, FRMD6, NF2, MST1, LATS2, GLI2, AREG
Candidate Mus musculus genes, from OCR of the figure and alias matching: Ds, Dchs1, Dchs2, Crb1, Crb3, Crb2, Frmd6, Nf2, Mst1, Lats1, Lats2, Gli2, Areg
